FGF21 induces preventive effect on CVDs through multiple signaling pathways
Physiological and Pharmacological Roles of FGF21 in Cardiovascular Diseases. Peng Cheng, et al. J Diabetes Res. 2016;2016:1540267. PMC4876232, F1

FGF21 induces preventive effect on CVDs through multiple signaling pathways. As a classical cytokine, FGF21 functions as a metabolic regulator by binding with its receptor FGFR1 or FGFR2 in the presence of β-klotho. Growing studies demonstrated that FGF21 also induced beneficial effects on CVDs probably due to inhibition of glucose or lipid metabolic disorders. For instance, FGF21 prevented atherosclerosis and the subsequent CHD by inhibition of lipogenesis which was also the possible mechanism of FGF21-induced preventive effect on CH. Additionally, FGF21 also prevented MI and DC by activation of Akt- and AMPK-mediated signaling pathway which were usually involved in maintaining glucose and lipid homeostasis.

Possible Homo sapiens genes, matched automatically to the figure's text: FGF21, SIRT1, BAD, PPARA
